RHEA:66776: uroporphyrin III(in) + ATP + H2O = uroporphyrin III(out) + ADP + phosphate + H(+)

Left side:
- uroporphyrin III [uroporphyrin III(8−)] (inside): CHEBI:167479; formula C40H30N4O16, charge -8; SMILES O=C([O-])CCC1=C(CC(=O)[O-])c2cc3[nH]c(cc4nc(cc5[nH]c(cc1n2)c(CC(=O)[O-])c5CCC(=O)[O-])C(CCC(=O)[O-])=C4CC(=O)[O-])c(CC(=O)[O-])c3CCC(=O)[O-]
- ATP [ATP(4−)]: CHEBI:30616; formula C10H12N5O13P3, charge -4; SMILES Nc1ncnc2c1ncn2[C@@H]1O[C@H](COP(=O)([O-])OP(=O)([O-])OP(=O)([O-])[O-])[C@@H](O)[C@H]1O
- H2O [water]: CHEBI:15377; formula H2O, charge 0; SMILES O
Right side:
- uroporphyrin III [uroporphyrin III(8−)] (outside): CHEBI:167479; formula C40H30N4O16, charge -8; SMILES O=C([O-])CCC1=C(CC(=O)[O-])c2cc3[nH]c(cc4nc(cc5[nH]c(cc1n2)c(CC(=O)[O-])c5CCC(=O)[O-])C(CCC(=O)[O-])=C4CC(=O)[O-])c(CC(=O)[O-])c3CCC(=O)[O-]
- ADP [ADP(3−)]: CHEBI:456216; formula C10H12N5O10P2, charge -3; SMILES Nc1ncnc2c1ncn2[C@@H]1O[C@H](COP(=O)([O-])OP(=O)([O-])[O-])[C@@H](O)[C@H]1O
- phosphate [hydrogenphosphate]: CHEBI:43474; formula HO4P, charge -2; SMILES O=P([O-])([O-])O
- H(+) [hydron]: CHEBI:15378; formula H, charge 1; SMILES [H+]
Reaction SMILES (left to right): O=C([O-])CCC1=C2/C=C3\N=C(/C=C4\N/C(=C\C5=N/C(=C\C(=C1CC(=O)[O-])N2)C(CC(=O)[O-])=C5CCC(=O)[O-])C(CCC(=O)[O-])=C4CC(=O)[O-])C(CCC(=O)[O-])=C3CC(=O)[O-].NC1=NC=NC2=C1N=CN2[C@@H]1O[C@H](COP(=O)([O-])OP(=O)([O-])OP(=O)([O-])[O-])[C@@H](O)[C@H]1O.[H]O[H]>>O=C([O-])CCC1=C2/C=C3\N=C(/C=C4\N/C(=C\C5=N/C(=C\C(=C1CC(=O)[O-])N2)C(CC(=O)[O-])=C5CCC(=O)[O-])C(CCC(=O)[O-])=C4CC(=O)[O-])C(CCC(=O)[O-])=C3CC(=O)[O-].NC1=NC=NC2=C1N=CN2[C@@H]1O[C@H](COP(=O)([O-])OP(=O)([O-])[O-])[C@@H](O)[C@H]1O.O=P([O-])([O-])O.[H+]
Status: approved, transport across a membrane, chemically balanced.

Enzymes curated in Swiss-Prot (5 proteins, 5 organisms):
- Mus musculus (Mouse): Abcb6, ATP-binding cassette sub-family B member 6 (Q9DC29; physiological direction left-to-right; experimental; PMID:27507172)
- Homo sapiens (Human): ABCB6, ATP-binding cassette sub-family B member 6 (Q9NP58; physiological direction left-to-right; by similarity)
- Mesocricetus auratus (Golden hamster): ABCB6, ATP-binding cassette sub-family B member 6 (A0A125QXJ1; physiological direction left-to-right; by similarity)
- Rattus norvegicus (Rat): Abcb6, ATP-binding cassette sub-family B member 6 (O70595; physiological direction left-to-right; by similarity)
- Xenopus tropicalis (Western clawed frog) (Silurana tropicalis): abcb6, ATP-binding cassette sub-family B member 6 (Q08D64; physiological direction left-to-right; by similarity)

Literature: PMID:27507172
